Human papillomavirus 9-valent vaccine, recombinant
KEGG drug D11863
Also called: Recombinant adsorbed 9-valent human papillomavirus virus-like particle vaccine (yeast origin); Gardasil 9 (TN); Silgard 9 (TN)

## Efficacy
  Active immunization (papillomavirus)

## Diseases
  Cervical cancer
  Vulvar cancer
  Oropharyngeal cancer
  Anal cancer
  Head and neck cancer
  Genital warts

## Classification
  Anatomical Therapeutic Chemical (ATC) classification > J ANTIINFECTIVES FOR SYSTEMIC USE > J07 VACCINES > J07B VIRAL VACCINES > J07BM Papillomavirus vaccines > J07BM03 Papillomavirus (human types 6, 11, 16, 18, 31, 33, 45, 52, 58)
  USP drug classification > Immunological Agents > Vaccines > Human Papillomavirus (HPV) > Human Papillomavirus 9-valent Vaccine
  Therapeutic category of drugs in Japan > 6  Agents against pathologic organisms and parasites > 63  Biological preparations > 631  Vaccines > 6313  Viral vaccines
  New drug approvals in Europe [br08329.html] > European public assessment reports (EPAR) authorised medicine
  New drug approvals in Japan [br08318.html] > Drugs with new active ingredients

## Comment
  Prevention of diseases caused by human papillomavirus (HPV) types 16, 18, 31, 33, 45, 52, and 58
  Therapeutic category: 6313
  ATC code: J07BM03
  Product: D11863<JP/US>

## Cross-references
  PubChem: 433774538
